MNXR181917: aldehyde dehydrogenase [NAD(P)+]

Reaction: (11E,13Z)-icosa-11,14-dienoate (MNXM30419) + NADPH (MNXM738702) = NADP(+) (MNXM5) + levopimaradienal (MNXM734867) + H2O (WATER)
Not balanced or not checked.
Compounds:
- (11E,13Z)-icosa-11,14-dienoate (MNXM30419; metacycM:CPD-9844), C20H35O2, charge -1, SMILES CCCCCC/C=C\C=C\CCCCCCCCCC(=O)[O-]
- NADPH (MNXM738702; chebi:57783), C21H26N7O17P3, charge -4, SMILES NC(=O)C1=CN([C@@H]2O[C@H](COP(=O)([O-])OP(=O)([O-])OC[C@H]3O[C@@H](N4C=NC5=C4N=CN=C5N)[C@H](OP(=O)([O-])[O-])[C@@H]3O)[C@@H](O)[C@H]2O)C=CC1
- NADP(+) (MNXM5; chebi:58349), C21H25N7O17P3, charge -3, SMILES NC(=O)C1=CC=C[N+]([C@@H]2O[C@H](COP(=O)([O-])OP(=O)([O-])OC[C@H]3O[C@@H](N4C=NC5=C4N=CN=C5N)[C@H](OP(=O)([O-])[O-])[C@@H]3O)[C@@H](O)[C@H]2O)=C1
- levopimaradienal (MNXM734867; metacycM:CPD-8707), C20H30O, charge 0, SMILES CC(C)C1=CC[C@H]2C(=C1)CCC1[C@]2(C)CCC[C@@]1(C)C=O
- H2O (WATER; mnx:WATER), H2O, charge 0, SMILES [H]O[H]
EC numbers: 1.2.1.5 (aldehyde dehydrogenase [NAD(P)(+)])

The same reaction in each source database:
- ModelSEED rxn36607 (aldehyde dehydrogenase [NAD(P)+]; ALDEHYDE-DEHYDROGENASE-NADORNOP+-RXN.c.metaexp.CPD-8707_CPD-9844_NADP_NADPH; ALDH; aldehyde:NAD(P)+ oxidoreductase): H2O + NADP + 4 H+ + levopimaradienal = NADPH + (11E,13Z)-eicosadienoate
